MNXR170245: reaction in the MetaNetX namespace

Reaction: CMP + H(+) + 1-hexadecanoyl-2-(9Z-octadecenoyl)-sn-glycero-3-phosphoethanolamine = CDP-ethanolamine + 1-hexadecanoyl-2-(9Z-octadecenoyl)-sn-glycerol
Mass and charge balanced.

The same reaction in each source database:
- Rhea 54252: 1-hexadecanoyl-2-(9Z-octadecenoyl)-sn-glycerol + CDP-ethanolamine = 1-hexadecanoyl-2-(9Z-octadecenoyl)-sn-glycero-3-phosphoethanolamine + CMP + H(+)
